Regulon: GlcR regulon
Species: Bacillus amyloliquefaciens FZB42
Database: RegPrecise 3
Regulator family: DeoR
Regulator locus tag: RBAM_033520
Regulog: GlcR - Bacillales
Regulator type: Transcription factor
Size: 2 genes in 1 operons
Method: comparative genomics reconstruction; positions are relative to the first gene's start codon

Regulated operons:
Operon glcR-ywpJ
  Site: ACTTATA-(3)-ACTTACA at -45 (score 8.1)
  glcR (RBAM_033520): Transcriptional regulator, DeoR family
  ywpJ (RBAM_033510): Hydrolase (HAD superfamily)
